iYS854: Transport (part 1 of 2)
Organism: Staphylococcus aureus subsp. aureus USA300_TCH1516
195 reactions and 204 genes.

1. Acetaldehyde reversible transport (ACALDt)
   Acetaldehyde [extracellular space] ⇌ Acetaldehyde [cytosol]
   Genes: none (spontaneous)

2. Transfer of acetyl-coa from the cytoplasm to the cell wall compartment (ACCOAT)
   Acetyl-CoA [cytosol] → Acetyl-CoA [wildtype staph aureus]

3. N-Acetyl-D-glucosamine transport via PEP:Pyr PTS (ACGApts)
   N-Acetyl-D-glucosamine [extracellular space] + Phosphoenolpyruvate [cytosol] ⇌ N-Acetyl-D-glucosamine 6-phosphate [cytosol] + Pyruvate [cytosol]
   Genes: USA300HOU_RS05400 and USA300HOU_RS01375 and USA300HOU_RS01000 and USA300HOU_RS09160 and USA300HOU_RS05395

4. Galactitol transport via PEP:Pyr PTS (GALTpts)
   Galactitol [extracellular space] + Phosphoenolpyruvate [cytosol] ⇌ Galactitol 1-phosphate [cytosol] + Pyruvate [cytosol]
   Genes: USA300HOU_RS01275 and USA300HOU_RS01280 and USA300HOU_RS01285 and USA300HOU_RS05395 and USA300HOU_RS05400

5. Galactose transport via PTS (GALpts)
   D-Galactose [extracellular space] + Phosphoenolpyruvate [cytosol] ⇌ D-Galactose 6-phosphate [cytosol] + Pyruvate [cytosol]
   Genes: USA300HOU_RS11870 and USA300HOU_RS11875 and USA300HOU_RS05400 and USA300HOU_RS05395

6. D-glucosamine transport via PEP:Pyr PTS (GAMpts)
   D-Glucosamine [extracellular space] + Phosphoenolpyruvate [cytosol] ⇌ D-Glucosamine 6-phosphate [cytosol] + Pyruvate [cytosol]
   Genes: USA300HOU_RS05395 and USA300HOU_RS05400

7. Arbutin transport via PEPPyr PTS (ARBTpts)
   Arbutin [extracellular space] + Phosphoenolpyruvate [cytosol] ⇌ Arbutin 6-phosphate [cytosol] + Pyruvate [cytosol]
   Genes: USA300HOU_RS05395 and USA300HOU_RS05400

8. D-fructose transport via PEP:Pyr PTS (FRUpts)
   D-Fructose [extracellular space] + Phosphoenolpyruvate [cytosol] ⇌ D-Fructose 1-phosphate [cytosol] + Pyruvate [cytosol]
   Genes: USA300HOU_RS05395 and USA300HOU_RS05400 and USA300HOU_RS03780

9. Lactose transport via PEP:Pyr PTS (LACpts)
   Lactose [extracellular space] + Phosphoenolpyruvate [cytosol] ⇌ Lactose-6-phosphate [cytosol] + Pyruvate [cytosol]
   Genes: USA300HOU_RS11870 and USA300HOU_RS11875

10. Mannitol transport via PEP:Pyr PTS (MNLpts)
   D-Mannitol [extracellular space] + Phosphoenolpyruvate [cytosol] ⇌ D-Mannitol 1-phosphate [cytosol] + Pyruvate [cytosol]
   Genes: USA300HOU_RS11635 and USA300HOU_RS11640 and USA300HOU_RS11630 and USA300HOU_RS05395 and USA300HOU_RS05400

11. Maltotriose transport via PTS (MALTTRpts)
   Maltotriose [extracellular space] + Phosphoenolpyruvate [cytosol] ⇌ malttr6p [cytosol] + Pyruvate [cytosol]
   Genes: USA300HOU_RS02390 and USA300HOU_RS12575 and USA300HOU_RS05400 and USA300HOU_RS05395

12. Maltose transport via PEP:Pyr PTS (MALTpts)
   Maltose [extracellular space] + Phosphoenolpyruvate [cytosol] ⇌ Maltose 6'-phosphate [cytosol] + Pyruvate [cytosol]
   Genes: USA300HOU_RS01255 and USA300HOU_RS05395 and USA300HOU_RS05400 and USA300HOU_RS01000

13. D-mannose transport via PEP:Pyr PTS (MANpts)
   D-Mannose [extracellular space] + Phosphoenolpyruvate [cytosol] ⇌ D-Mannose 6-phosphate [cytosol] + Pyruvate [cytosol]
   Genes: USA300HOU_RS14355 and USA300HOU_RS05400 and USA300HOU_RS01000 and USA300HOU_RS05395

14. Pyruvate transport in via proton symport (PYRt2)
   H+ [extracellular space] + Pyruvate [extracellular space] ⇌ H+ [cytosol] + Pyruvate [cytosol]

15. D-sorbitol transport via PEP:Pyr PTS (SBTpts)
   Phosphoenolpyruvate [cytosol] + D-Sorbitol [extracellular space] ⇌ Pyruvate [cytosol] + D-Sorbitol 6-phosphate [cytosol]
   Genes: USA300HOU_RS05395 and USA300HOU_RS05400

16. Trehalose transport via PEP:Pyr PTS (TREpts), EC 2.7.1.69
   Phosphoenolpyruvate [cytosol] + Trehalose [extracellular space] ⇌ Pyruvate [cytosol] + Alpha,alpha'-Trehalose 6-phosphate [cytosol]
   Genes: USA300HOU_RS02390 and USA300HOU_RS05395 and USA300HOU_RS05400

17. Sucrose transport via PEP:Pyr PTS (SUCpts)
   Phosphoenolpyruvate [cytosol] + Sucrose [extracellular space] ⇌ Pyruvate [cytosol] + Sucrose 6-phosphate [cytosol]
   Genes: USA300HOU_RS12870 and USA300HOU_RS05395 and USA300HOU_RS05400

18. N-Acetyl-D-glucosamine transport via PEP:Pyr PTS (cell wall) (ACGAptsw)
   N-Acetyl-D-glucosamine [wildtype staph aureus] + Phosphoenolpyruvate [cytosol] → N-Acetyl-D-glucosamine 6-phosphate [cytosol] + Pyruvate [cytosol]
   Genes: USA300HOU_RS05400 and USA300HOU_RS09160 and USA300HOU_RS05395

19. 3GMP transport via diffusion (extracellular to cytoplasm) (3GMPtex_1)
   Guanosine 3 phosphate [extracellular space] ⇌ Guanosine 3 phosphate [cytosol]

20. N-acetyl-D-mannosamine transport via PTS (ACMANApts)
   N-Acetyl-D-mannosamine [extracellular space] + Phosphoenolpyruvate [cytosol] → N-Acetyl-D-mannosamine 6-phosphate [cytosol] + Pyruvate [cytosol]
   Genes: USA300HOU_RS01255 or (USA300HOU_RS05395 and USA300HOU_RS05400)

21. 2 oxoglutarate reversible transport via symport (AKGt2r)
   2-Oxoglutarate [extracellular space] + H+ [extracellular space] → 2-Oxoglutarate [cytosol] + H+ [cytosol]
   Genes: USA300HOU_RS14620

22. Dipeptide transport via ABC system  ala asp (DIPEPabc1)
   Ala L asp L C7H11N2O5 [extracellular space] + ATP [cytosol] + H2O [cytosol] → ADP [cytosol] + Ala L asp L C7H11N2O5 [cytosol] + H+ [cytosol] + Phosphate [cytosol]
   Genes: USA300HOU_RS03930

23. Dipeptide transport via ABC system ala-gln (ALAGLNtr)
   Ala-Gln [extracellular space] + ATP [cytosol] + H2O [cytosol] → ADP [cytosol] + Ala-Gln [cytosol] + H+ [cytosol] + Phosphate [cytosol]
   Genes: USA300HOU_RS03930

24. Dipeptide transport via ABC system  ala glu (DIPEPabc3)
   Ala L glu L C8H13N2O5 [extracellular space] + ATP [cytosol] + H2O [cytosol] → ADP [cytosol] + Ala L glu L C8H13N2O5 [cytosol] + H+ [cytosol] + Phosphate [cytosol]
   Genes: USA300HOU_RS03930

25. Dipeptide transport via ABC system ala-gly (ALAGLYtr)
   L-alanylglycine [extracellular space] + ATP [cytosol] + H2O [cytosol] → ADP [cytosol] + L-alanylglycine [cytosol] + H+ [cytosol] + Phosphate [cytosol]
   Genes: USA300HOU_RS03930

26. Dipeptide transport via ABC system ala-his (ALAHIStr)
   Ala-His [extracellular space] + ATP [cytosol] + H2O [cytosol] → ADP [cytosol] + Ala-His [cytosol] + H+ [cytosol] + Phosphate [cytosol]
   Genes: USA300HOU_RS03930

27. Dipeptide transport via ABC system ala-leu (ALALEUt)
   Ala-Leu [extracellular space] + ATP [cytosol] + H2O [cytosol] → ADP [cytosol] + Ala-Leu [cytosol] + H+ [cytosol] + Phosphate [cytosol]
   Genes: USA300HOU_RS03930

28. Dipeptide transport via ABC system ala-thr (ALATHRtr)
   Ala-L-Thr-L [extracellular space] + ATP [cytosol] + H2O [cytosol] → ADP [cytosol] + Ala-L-Thr-L [cytosol] + H+ [cytosol] + Phosphate [cytosol]
   Genes: USA300HOU_RS03930

29. L alanine reversible transport via proton symport (ALAt2r)
   L-Alanine [extracellular space] + H+ [extracellular space] → L-Alanine [cytosol] + H+ [cytosol]
   Genes: USA300HOU_RS08990 or USA300HOU_RS05020

30. Acetate transporter (ACtr)
   Acetate [extracellular space] ⇌ Acetate [cytosol]

31. Alanine-Sodium symporter (ALAt4)
   L-Alanine [extracellular space] + Sodium [extracellular space] → L-Alanine [cytosol] + Sodium [cytosol]
   Genes: USA300HOU_RS08990 or USA300HOU_RS06905 or USA300HOU_RS05020

32. Arginine/ornithine antiporter (ARGORNt7)
   L-Arginine [extracellular space] + Ornithine [cytosol] ⇌ L-Arginine [cytosol] + Ornithine [extracellular space]
   Genes: USA300HOU_RS00320 or USA300HOU_RS14310

33. ARGtiDF (ARGt5r)
   L-Arginine [extracellular space] ⇌ L-Arginine [cytosol]
   Genes: USA300HOU_RS04340

34. Putrescine/ornithine antiporter (PTRCORNt7)
   Ornithine [cytosol] + Putrescine [extracellular space] ⇌ Ornithine [extracellular space] + Putrescine [cytosol]
   Genes: USA300HOU_RS07350

35. Arsenobetaine transport in via ABC system (ARSabc)
   ARSENOBETAINE [extracellular space] + ATP [cytosol] + H2O [cytosol] → ADP [cytosol] + ARSENOBETAINE [cytosol] + H+ [cytosol] + Phosphate [cytosol]
   Genes: USA300HOU_RS03900

36. Arsenobetaine transport in via proton symport (ARStr)
   ARSENOBETAINE [extracellular space] + H+ [extracellular space] → ARSENOBETAINE [cytosol] + H+ [cytosol]
   Genes: USA300HOU_RS11845 or USA300HOU_RS06865

37. L-ascorbate transport via PEP:Pyr PTS (ASCBpts)
   L-Ascorbate [extracellular space] + Phosphoenolpyruvate [cytosol] → L-ascorbate-6-phosphate [cytosol] + Pyruvate [cytosol]
   Genes: USA300HOU_RS01750 and USA300HOU_RS01755 and USA300HOU_RS05400 and USA300HOU_RS05395

38. L asparagine reversible transport via proton symport (ASNt2r)
   L-Asparagine [extracellular space] + H+ [extracellular space] → L-Asparagine [cytosol] + H+ [cytosol]

39. Arsenite transport via diffusion (extracellular to cytoplasm) (ASO3tex_1)
   Arsenite [cytosol] ⇌ Arsenite [extracellular space]
   Genes: USA300HOU_RS09415

40. Arsenate transporter (ASO4t)
   Arsenate [cytosol] → Arsenate [extracellular space]
   Genes: USA300HOU_RS09415

41. L-aspartate transport via ABC system (ASPabc), EC 3.6.3.21
   L-Aspartate [extracellular space] + ATP [cytosol] + H2O [cytosol] → ADP [cytosol] + L-Aspartate [cytosol] + H+ [cytosol] + Phosphate [cytosol]
   Genes: glnQ and USA300HOU_RS09930

42. L aspartate reversible transport via proton symport (ASPt2r)
   L-Aspartate [extracellular space] + H+ [extracellular space] → L-Aspartate [cytosol] + H+ [cytosol]
   Genes: USA300HOU_RS12895 or USA300HOU_RS12685

43. Major Facilitator(MFS) TCDB:2.A.18.6.3 (r1143)
   L-Aspartate [extracellular space] + Sodium [extracellular space] → L-Aspartate [cytosol] + Sodium [cytosol]
   Genes: USA300HOU_RS12895 or USA300HOU_RS12685

44. Biotin ABC transporter (BTNt)
   ATP [cytosol] + Biotin [extracellular space] + H2O [cytosol] → ADP [cytosol] + Biotin [cytosol] + H+ [cytosol] + Phosphate [cytosol]
   Genes: USA300HOU_RS12355 and USA300HOU_RS12035 and USA300HOU_RS12030 and USA300HOU_RS12025

45. Release of biotin across the basolatral membrane (BTNTe)
   Biotin [extracellular space] → Biotin [cytosol]

46. Cystine cation symporter (CYSTINEs)
   L-cystine [extracellular space] + H+ [extracellular space] → L-cystine [cytosol] + H+ [cytosol]
   Genes: USA300HOU_RS02030

47. Calcium transport via ABC system (CA2abc), EC 3.6.3.8
   ATP [cytosol] + Calcium [extracellular space] + H2O [cytosol] → ADP [cytosol] + Calcium [cytosol] + H+ [cytosol] + Phosphate [cytosol]

48. Cytidine transport in via proton symport (CYTDt2)
   Cytidine [extracellular space] + H+ [extracellular space] → Cytidine [cytosol] + H+ [cytosol]
   Genes: USA300HOU_RS02740

49. Cytidine transport in via sodium symport (CYTDt4)
   Cytidine [extracellular space] + Sodium [extracellular space] → Cytidine [cytosol] + Sodium [cytosol]
   Genes: USA300HOU_RS01665 or USA300HOU_RS03485 or USA300HOU_RS02740

50. Dipeptide transport via ABC system  cgly (DIPEPabc15)
   ATP [cytosol] + Cys Gly [extracellular space] + H2O [cytosol] → ADP [cytosol] + Cys Gly [cytosol] + H+ [cytosol] + Phosphate [cytosol]
   Genes: USA300HOU_RS03930

51. Choline transport via ABC system (CHLabc)
   ATP [cytosol] + Choline [extracellular space] + H2O [cytosol] → ADP [cytosol] + Choline [cytosol] + H+ [cytosol] + Phosphate [cytosol]
   Genes: USA300HOU_RS13265 and USA300HOU_RS13270 and USA300HOU_RS13255 and USA300HOU_RS13260

52. Choline transport via proton symport (CHLt2)
   Choline [extracellular space] + H+ [extracellular space] → Choline [cytosol] + H+ [cytosol]
   Genes: USA300HOU_RS14180

53. Copper export via ATPase (Cut1), EC 3.6.3.4
   ATP [cytosol] + Copper [cytosol] + H2O [cytosol] → ADP [cytosol] + Copper [extracellular space] + H+ [cytosol] + Phosphate [cytosol]
   Genes: USA300HOU_RS13880 and USA300HOU_RS13885 and USA300HOU_RS00390

54. Copper transport out via proton antiport (FF_11)
   Copper [cytosol] + H+ [extracellular space] ⇌ Copper [extracellular space] + H+ [cytosol]

55. Choline sulfate transport in via ABC system (CHOLSabc_1)
   ATP [cytosol] + Choline sulfate [extracellular space] + H2O [cytosol] → ADP [cytosol] + Choline sulfate [cytosol] + H+ [cytosol] + Phosphate [cytosol]
   Genes: USA300HOU_RS13265 and USA300HOU_RS13270 and USA300HOU_RS13255 and USA300HOU_RS13260

56. Deoxyadenosine transport in via proton symport (DADNt2)
   Deoxyadenosine [extracellular space] + H+ [extracellular space] ⇌ Deoxyadenosine [cytosol] + H+ [cytosol]
   Genes: USA300HOU_RS02740

57. Citrate-Mg transport in via proton symport (CIT_Mgt)
   Citrate-Mg [extracellular space] + H+ [extracellular space] → Citrate-Mg [cytosol] + H+ [cytosol]
   Genes: USA300HOU_RS14205

58. Major Facilitator(MFS) TCDB:2.A.1.14.6 (Clt)
   Chloride [extracellular space] ⇌ Chloride [cytosol]

59. CO2 transporter via diffusion (CO2t)
   CO2 [extracellular space] ⇌ CO2 [cytosol]

60. Deoxycytidine transport in via proton symport (DCYTt2)
   Deoxycytidine [extracellular space] + H+ [extracellular space] ⇌ Deoxycytidine [cytosol] + H+ [cytosol]
   Genes: USA300HOU_RS02740

61. L-carnitine transport via ABC system (CRNabc)
   ATP [cytosol] + L-Carnitine [extracellular space] + H2O [cytosol] → ADP [cytosol] + L-Carnitine [cytosol] + H+ [cytosol] + Phosphate [cytosol]
   Genes: USA300HOU_RS13265 and USA300HOU_RS13270 and USA300HOU_RS13255 and USA300HOU_RS13260

62. Deoxyinosine transport in via proton symport (DINSt2)
   Deoxyinosine [extracellular space] + H+ [extracellular space] ⇌ Deoxyinosine [cytosol] + H+ [cytosol]
   Genes: USA300HOU_RS02740

63. Cytosine transport in via proton symport (CSNt2)
   Cytosine [extracellular space] + H+ [extracellular space] → Cytosine [cytosol] + H+ [cytosol]

64. Crotonobetaine transport in via ABC system (CTBTabc)
   ATP [cytosol] + Crotonobetaine [extracellular space] + H2O [cytosol] → ADP [cytosol] + Crotonobetaine [cytosol] + H+ [cytosol] + Phosphate [cytosol]
   Genes: USA300HOU_RS03900

65. Deoxyguanosine transport in via proton symport (DGSNt2)
   Deoxyguanosine [extracellular space] + H+ [extracellular space] ⇌ Deoxyguanosine [cytosol] + H+ [cytosol]
   Genes: USA300HOU_RS02740

66. Deoxyribose transport via ABC system (DRIBabc)
   ATP [cytosol] + Deoxyribose [extracellular space] + H2O [cytosol] → ADP [cytosol] + Deoxyribose [cytosol] + H+ [cytosol] + Phosphate [cytosol]
   Genes: USA300HOU_RS01405

67. D-serine transport via proton symport (DSERt2)
   H+ [extracellular space] + D-Serine [extracellular space] ⇌ H+ [cytosol] + D-Serine [cytosol]
   Genes: USA300HOU_RS08990

68. Deoxyuridine transport in via proton symport (DURIt2)
   Deoxyuridine [extracellular space] + H+ [extracellular space] ⇌ Deoxyuridine [cytosol] + H+ [cytosol]
   Genes: USA300HOU_RS02740

69. D lactate transport via proton symport (D_LACt2)
   H+ [extracellular space] + D-Lactate [extracellular space] ⇌ H+ [cytosol] + D-Lactate [cytosol]

70. Fructose 6 phosphate transport via phosphate antiport (F6Pt6_2)
   D-Fructose 6-phosphate [extracellular space] + 2 Phosphate [cytosol] → D-Fructose 6-phosphate [cytosol] + 2 Phosphate [extracellular space]

71. Fructose 6-phosphate transport via diffusion (extracellular to cytoplasm) (F6Ptex_1)
   D-Fructose 6-phosphate [extracellular space] ⇌ D-Fructose 6-phosphate [cytosol]

72. Ethanol reversible transport via proton symport (ETOHt2r)
   Ethanol [extracellular space] + H+ [extracellular space] ⇌ Ethanol [cytosol] + H+ [cytosol]

73. Iron (II) transport via ABC system (FE2abc)
   ATP [cytosol] + Fe2+ [extracellular space] + H2O [cytosol] → ADP [cytosol] + Fe2+ [cytosol] + H+ [cytosol] + Phosphate [cytosol]
   Genes: USA300HOU_RS13840 or USA300HOU_RS14010 or (USA300HOU_RS00600 and USA300HOU_RS00595 and USA300HOU_RS00590 and USA300HOU_RS03500) or (USA300HOU_RS11785 and USA300HOU_RS11780 and fecD and USA300HOU_RS03500)

74. Iron transport from ferric-dicitrate via ABC system (FE3DCITabc)
   ATP [cytosol] + Fe(III)dicitrate [extracellular space] + H2O [cytosol] → ADP [cytosol] + 2 Citrate [cytosol] + Iron (Fe3+) [cytosol] + H+ [cytosol] + Phosphate [cytosol]
   Genes: USA300HOU_RS00590 and USA300HOU_RS00595 and USA300HOU_RS00600

75. Ferric iron uptake, plasma membrane (FE3t)
   Iron (Fe3+) [extracellular space] ⇌ Iron (Fe3+) [cytosol]
   Genes: USA300HOU_RS01820 and USA300HOU_RS01825

76. Glucose-6-phosphate transport via phosphate antiport (G6Pt6_2)
   D-Glucose 6-phosphate [extracellular space] + 2 Phosphate [cytosol] → D-Glucose 6-phosphate [cytosol] + 2 Phosphate [extracellular space]

77. Ferrichrome ABC transport (FECRMabc)
   ATP [cytosol] + Ferrichrome [extracellular space] + H2O [cytosol] → ADP [cytosol] + Ferrichrome [cytosol] + H+ [cytosol] + Phosphate [cytosol]
   Genes: (USA300HOU_RS11785 or USA300HOU_RS05160) or (fecD and USA300HOU_RS11780) or ((USA300HOU_RS03975 or USA300HOU_RS03970) and USA300HOU_RS03980 and USA300HOU_RS03985)

78. Facilitated diffusion (r0963)
   Folate [extracellular space] → Folate [cytosol]
   Genes: USA300HOU_RS12035 and USA300HOU_RS12030 and USA300HOU_RS12025

79. Formate transport via diffusion (FORt)
   Formate [extracellular space] ⇌ Formate [cytosol]
   Genes: USA300HOU_RS01620

80. D-gluconate transport via proton symport, reversible (GLCNt2r)
   D-Gluconate [extracellular space] + H+ [extracellular space] ⇌ D-Gluconate [cytosol] + H+ [cytosol]
   Genes: USA300HOU_RS13570

81. D-glucuronate transport via proton symport, reversible (GLCURt2r)
   D-Glucuronate [extracellular space] + H+ [extracellular space] ⇌ D-Glucuronate [cytosol] + H+ [cytosol]
   Genes: USA300HOU_RS13605

82. D-glucose transport via PEP:Pyr PTS (GLCpts)
   D-Glucose [extracellular space] + Phosphoenolpyruvate [cytosol] → D-Glucose 6-phosphate [cytosol] + Pyruvate [cytosol]
   Genes: USA300HOU_RS05395 and USA300HOU_RS05400 and USA300HOU_RS01000 and ((USA300HOU_RS13765 and USA300HOU_RS12210) or USA300HOU_RS01255)

83. L-glutamate transport via ABC system (GLUabc), EC 3.6.3.21
   ATP [cytosol] + L-Glutamate [extracellular space] + H2O [cytosol] → ADP [cytosol] + L-Glutamate [cytosol] + H+ [cytosol] + Phosphate [cytosol]
   Genes: glnQ and USA300HOU_RS09930

84. Glutamine/Sodium co-transport (GLN_NAct)
   ATP [cytosol] + L-Glutamine [extracellular space] + H2O [cytosol] + Sodium [extracellular space] → ADP [cytosol] + L-Glutamine [cytosol] + H+ [cytosol] + Sodium [cytosol] + Phosphate [cytosol]

85. L glutamate transport via proton symport  reversible (GLUt2r)
   L-Glutamate [extracellular space] + H+ [extracellular space] → L-Glutamate [cytosol] + H+ [cytosol]
   Genes: USA300HOU_RS12895

86. Na+/glutamate symport (GLUt4)
   L-Glutamate [extracellular space] + Sodium [extracellular space] → L-Glutamate [cytosol] + Sodium [cytosol]
   Genes: USA300HOU_RS12895 or USA300HOU_RS12685

87. Glutathione transport (GTHRDt2_1)
   ATP [cytosol] + Reduced glutathione [extracellular space] + H2O [cytosol] → ADP [cytosol] + Reduced glutathione [cytosol] + H+ [cytosol] + Phosphate [cytosol]
   Genes: (USA300HOU_RS01050 and USA300HOU_RS01220 and (USA300HOU_RS04930 or USA300HOU_RS01055) and (USA300HOU_RS00375 or USA300HOU_RS01060 or USA300HOU_RS07025 or USA300HOU_RS13365)) or ((glnQ or USA300HOU_RS13040) and USA300HOU_RS13045)

88. Dipeptide transport via ABC system  gly asn (DIPEPabc8)
   ATP [cytosol] + Gly asn L [extracellular space] + H2O [cytosol] → ADP [cytosol] + Gly asn L [cytosol] + H+ [cytosol] + Phosphate [cytosol]
   Genes: USA300HOU_RS03930

89. Dipeptide transport via ABC system  gly asp (DIPEPabc13)
   ATP [cytosol] + Gly asp L [extracellular space] + H2O [cytosol] → ADP [cytosol] + Gly asp L [cytosol] + H+ [cytosol] + Phosphate [cytosol]
   Genes: USA300HOU_RS03930

90. Guanine reversible transport via proton symport (GUAt2r)
   Guanine [extracellular space] + H+ [extracellular space] → Guanine [cytosol] + H+ [cytosol]

91. Glycine betaine transport via ABC system (GLYBabc)
   ATP [cytosol] + Glycine betaine [extracellular space] + H2O [cytosol] → ADP [cytosol] + Glycine betaine [cytosol] + H+ [cytosol] + Phosphate [cytosol]
   Genes: USA300HOU_RS03900

92. H2O transport via diffusion (H2Ot)
   H2O [extracellular space] ⇌ H2O [cytosol]

93. Glycine betaine transport via proton symport, reversible (GLYBt2r)
   Glycine betaine [extracellular space] + H+ [extracellular space] → Glycine betaine [cytosol] + H+ [cytosol]
   Genes: USA300HOU_RS11845 or USA300HOU_RS06865

94. L isoleucine reversible transport via proton symport (ILEt2r)
   H+ [extracellular space] + L-Isoleucine [extracellular space] ⇌ H+ [cytosol] + L-Isoleucine [cytosol]
   Genes: USA300HOU_RS00980 or USA300HOU_RS01625

95. Hexadecanoate transport via proton symport (HDCAt2)
   H+ [extracellular space] + Hexadecanoate (n-C16:0) [extracellular space] → H+ [cytosol] + Hexadecanoate (n-C16:0) [cytosol]

96. Inosine transport in via proton symport (INSt2)
   H+ [extracellular space] + Inosine [extracellular space] ⇌ H+ [cytosol] + Inosine [cytosol]
   Genes: USA300HOU_RS02740

97. Butyro-betaine ABC transport (ISOP3PT)
   ATP [cytosol] + Butyro-betaine [extracellular space] + H2O [cytosol] → ADP [cytosol] + Butyro-betaine [cytosol] + H+ [cytosol] + Phosphate [cytosol]
   Genes: USA300HOU_RS03900

98. Gly-Cys ABC transporters (GLYCYSabc)
   ATP [cytosol] + Gly-Cys [extracellular space] + H2O [cytosol] → ADP [cytosol] + Gly-Cys [cytosol] + Phosphate [cytosol]
   Genes: USA300HOU_RS03930

99. Heme transport via ABC system (HEMEti), EC 3.6.3.41
   ATP [cytosol] + H2O [cytosol] + Protoheme [extracellular space] → ADP [cytosol] + H+ [cytosol] + Protoheme [cytosol] + Phosphate [cytosol]
   Genes: (USA300HOU_RS05645 and USA300HOU_RS05640 and USA300HOU_RS05650 and USA300HOU_RS05655 and USA300HOU_RS05660 and USA300HOU_RS05665) or (USA300HOU_RS05645 and USA300HOU_RS05640 and USA300HOU_RS05650 and USA300HOU_RS09190 and fecD and USA300HOU_RS11780)

100. Hydroxymethl pyrimidine phosphate ABC transport (HMPPtr)
   4-Amino-5-hydroxymethyl-2-methylpyrimidine [extracellular space] + ATP [cytosol] + H2O [cytosol] → 4-Amino-5-hydroxymethyl-2-methylpyrimidine [cytosol] + ADP [cytosol] + H+ [cytosol] + Phosphate [cytosol]
   Genes: (USA300HOU_RS05355 or USA300HOU_RS14565) and (USA300HOU_RS14570 or USA300HOU_RS05360) and USA300HOU_RS05365

101. Dipeptide transport via ABC system gly-gln (GLYGLNtr)
   ATP [cytosol] + Gly-Gln [extracellular space] + H2O [cytosol] → ADP [cytosol] + Gly-Gln [cytosol] + H+ [cytosol] + Phosphate [cytosol]
   Genes: USA300HOU_RS03930